cardiac muscle tissue regeneration enabled by foxm1 Drer
GO-CAM causal activity model. Organism: Danio rerio.
Gene products: foxm1

Activities in causal order:
1. activity of foxm1 [mutant phenotype: PMID 36846912]
   occurs in: ventricular myocardium [PMID 36846912]
   is causally upstream of or within step 2 (cardiac muscle tissue regeneration) [mutant phenotype: PMID 36846912]

2. cardiac muscle tissue regeneration
   occurs in: ventricular myocardium [PMID 36846912]